Organism: Rattus norvegicus
Source: CORUM 5.0

Subunits:
- Hspb2
- Hspb3

Complex: Hspb2-Hspb3 complex